Protein: PNPLA2 (patatin like domain 2, triacylglycerol lipase)
Species: Homo sapiens
Database: PhosphoSitePlus regulatory sites
Protein type: EC 3.1.1.3; Lipase; Membrane protein, integral
UniProt: Q96AD5

Modified sites with a known effect (2):
- K100 ubiquitylation: IIRSFLLkVLPADSH | domain Patatin | function: protein degradation | note: regulation of hepatic lipid metabolism | PMID 27658392
- S404 phosphorylation: VELRRVQsLPSVPLS | function: molecular association, regulation | process: carcinogenesis, induced; cell motility, induced; cell growth, induced | protein binding: FAM82A2 (induced); RAB25 (disrupted); IRAK1 (induced); NPDC1 (disrupted) | PMID 38038968
